Regulon: RLM1 regulon
Organism: Candida albicans SC5314
Source: YEASTRACT+
Targets: 755 genes: 25 with DNA binding evidence, 732 with expression evidence, 2 with both
Sign: positive means that the factor raises the gene's expression
Systematic name: C4_01260W_A
Product: Rlm1p

ChIP-seq (direct evidence; PMID 32639995). Strain BWP17. Condition: 125 ng/mL caspofungin for 30 min at 30.C. Genes bound (21):
AVT4, BUL1, C2_01340W_A, C4_02330C_A, C4_03750C_A, C4_03760W_A, C4_03810W_A, C5_00620W_A, C5_03470C_A, CSU52, C5_03920C_A, C7_02660C_A, C7_02670W_A, HEM3, NUP84, PGA56, PGA62, PHR2, SHA3, SIR2, C4_02380W_A

ChIP-seq (direct evidence; PMID 32639995). Strain BWP17. Condition: Control, YPD, 30.C. Genes bound (7):
C4_02330C_A, C4_07170C_A, CSU52, PGA56, PGA59, SEC10, UBI3

Microarray analysis - wt vs TF mutant (indirect evidence; PMID 16552442). Strain SC5314. Condition: Caspofungin. Genes positively regulated (1):
C1_10500W_A

Microarray analysis - WT vs TF Deletion (indirect evidence; PMID 16552442). Strain BWP17. Condition: Single colonies were inoculated into 3 ml of YPD and grown overnight at 30 °C. Each overnight culture was used to inoculate 200 ml of YPD to an OD600 of 0.1, which was then incubated at 30 °C with shaking for 2–3 doublings. Genes positively regulated (7):
CMI1, HIS1, PGA13, PGA31, PRE1, RIB5, RLM1

Microarray analysis - WT vs TF Deletion (indirect evidence; PMID 16552442). Strain BWP17. Condition: Single colonies were inoculated into 3 ml of YPD and grown overnight at 30 °C. Each overnight culture was used to inoculate 200 ml of YPD to an OD600 of 0.1, which was then incubated at 30 °C with shaking for 2–3 doublings. Genes negatively regulated (2):
CR_08310C_A, RHR2

Microarray analysis - wt vs TF mutant (indirect evidence; PMID 16552442). Strain SC5314. Condition: Caspofungin. Genes negatively regulated (1):
WH11

RT-PCR - wt vs TF mutant (indirect evidence; PMID 24466000). Strain SC5314. Condition: Control. Genes negatively regulated (6):
AFG1, ALS3, CIT1, GCV2, HWP1, PUT2

RT-PCR - wt vs TF mutant (indirect evidence; PMID 32639995). Strain BWP17. Condition: 125 ng/mL caspofungin for 30 min at 30.C. Genes positively regulated (6):
KRE1, KRE9, MNN2, PHR2, SKN1, SKO1

RT-PCR - TF mutant vs TF complementation (indirect evidence; PMID 32639995). Strain BWP17. Condition: 125 ng/mL caspofungin for 30 min at 30.C. Genes positively regulated (1):
SKO1

Microarray analysis - WT vs TF Deletion (indirect evidence; PMID 24466000). Strain SC5314. Condition: Cells were grown overnight in 10 ml YPD at 30 °C, then subcultured into 20 ml YPD at an initial OD₆₄₀ of 0.4 and incubated for 2 h at 30 °C with shaking at 150 rpm. Transcription factor gene deletion. Genes positively regulated (375):
ACE2, ADK1, ADP1, AHP2, ALG9, ALO1, ALT1, ARE2, ARP3, ARP8, ASH1, BAT21, BBC1, BMH1, BZZ1, C1_01340C_A, C1_01400C_A, C1_02220C_A, C1_02830W_A, C1_02950W_A, SIP3, C1_03510C_A, C1_03600W_A, C1_03750W_A, C1_04560W_A,
C1_04960C_A, C1_05610W_A, C1_05660C_A, C1_05670W_A, C1_05950C_A, C1_06420C_A, C1_06700W_A, C1_06720C_A, C1_07090C_A, C1_07220W_A, C1_08340C_A, C1_08610C_A, C1_09310C_A, C1_09540W_A, C1_09650W_A, C1_10140C_A, C1_10280C_A, C1_10440W_A, C1_11580W_A, C1_11620W_A, C1_11670W_A, C1_11800C_A, C1_12070C_A, C1_12140W_A, C1_12430W_A,
C1_12480W_A, C1_12690C_A, C1_13260W_A, C1_13380W_A, C1_13790C_A, C1_14270W_A, C1_14350W_A, C2_00350W_A, C2_00390C_A, C2_00540W_A, C2_00760C_A, NRI1, C2_01660C_A, C2_03910C_A, C2_04300C_A, C2_04320W_A, C2_04380C_A, C2_04400W_A, C2_04830W_A, C2_05020W_A, C2_05530C_A, C2_05590C_A, C2_06350C_A, HSH49, C2_07270W_A,
C2_07610C_A, C2_07650C_A, C2_08390W_A, C2_08620W_A, C2_08720W_A, FPK1, C2_09570C_A, C2_09760W_A, C2_10160W_A, C2_10320C_A, C3_01070C_A, C3_01510W_A, C3_01540W_A, C3_01820W_A, C3_01940C_A, C3_02260C_A, C3_02630C_A, C3_03130C_A, C3_03200C_A, C3_03230C_A, C3_03470W_A, C3_03560W_A, C3_03860W_A, C3_04360W_A, C3_04510W_A,
C3_04800C_A, C3_04810C_A, C3_05090C_A, C3_05290C_A, RTK1, C3_05510W_A, C3_05760W_A, C3_06440W_A, C3_06700C_A, C3_06810W_A, C3_06860C_A, C3_07670W_A, C3_07920W_A, C4_00060W_A, C4_00580W_A, C4_01910W_A, C4_01950W_A, C4_02110W_A, C4_02340W_A, C4_02510W_A, C4_02570C_A, C4_02770C_A, C4_02920W_A, MGM1, DNF3,
C4_03200C_A, C4_03740W_A, C4_04600C_A, C4_05360C_A, C4_05810W_A, C4_05970W_A, REV1, C4_06810C_A, C5_00330C_A, C5_00750C_A, C5_01070C_A, C5_01310W_A, C5_01590W_A, SRG1, C5_02500C_A, C5_02620C_A, HIR2, C5_03560W_A, C5_03940C_A, C5_03960W_A, C5_04150C_A, C5_04920C_A, C6_00690W_A, C6_00760W_A, AIP5,
C6_00920W_A, C6_01480W_A, C6_02140W_A, C6_02200C_A, C6_02560W_A, C6_02810C_A, C6_03390W_A, C6_03550C_A, C6_03800C_A, C6_04190C_A, C6_04410C_A, C6_04480C_A, C6_04510C_A, C7_00120W_A, C7_00140C_A, C7_00340C_A, C7_00600C_A, C7_00810W_A, C7_01940C_A, C7_02450W_A, C7_02660C_A, C7_02780W_A, C7_03160W_A, C7_03590C_A, C7_03640C_A,
C7_03650W_A, C7_04340C_A, CAS5, CBP1, CCH1, CDC45, CDC60, CLB2, CNT, COQ3, CPA2, CR_00660W_A, CR_01350C_A, CR_01720W_A, CR_02390W_A, CR_02500W_A, CR_03000C_A, CR_03230W_A, CR_03690W_A, TAF12L, CR_03940W_A, CR_04230W_A, CR_04350C_A, CR_04460C_A, CR_04860C_A,
CR_05640C_A, CR_06770C_A, CR_06820W_A, CR_06840W_A, FUN30, CR_08300C_A, CR_09010C_A, CR_09750C_A, CUP2, CYB2, CYP1, CYS4, DAD1, DAD4, DAK2, DCC1, DCR1, DLD1, DOS2, DPP3, DYN1, ECM15, ECM17, ECM25, ECM29,
EHD3, ERD1, ERG1, ERG13, ERG25, FAR1, FDH3, FMP45, FRP1, FTR1, GAP2, GCA2, GCN4, GCY1, GDH3, GLK4, GPD1, GPH1, GPX3, GRS1, GSL2, GST2, GSY1, HAM1, HAP43,
HIR1, HIS3, HIS5, HIS7, HNT1, HNT2, HOM3, HPA2, HRT2, HSP21, HSP78, HSP90, HSX11, HYU1, IDP1, IFE2, IFI3, ILV2, ILV3, ILV6, KIS1, LAT1, LIG1, LIP6, LPG20,
LYS1, LYS12, LYS142, MCM2, MCT1, MEC1, MET3, MET6, MIT1, MOB1, MODF, MRF1, MSO1, MSS51, NAT4, NDT80, NIT3, NTF2, NTH1, NUP, OLE1, OPT1, OPT3, PCL7, PDS5,
PEP1, PEX11, PHO87, PNG2, PPE1, PPH3, PPT2, PRD1, PRO1, PRP13, PTC4, RAD32, RAD51, RAD54, RAM2, RAT1, REI1, REP1, RHD1, RIB3, RIB4, RIC1, RNR22, RPN8, RSN1,
RVS162, SCL1, SCW11, SEC7, SEF1, SER1, SFH5, SGE1, SLD1, SMC6, SMT3, SNF1, SNX4, SOD1, SRO77, SSN3, SSZ1, STT4, SUL2, SWD1, SYN8, TAL1, TEA1, TFS1, TIM50,
TLO1, TLO4, TOM1, TPS1, TRP4, UGA32, ULP1, URA7, URK1, VPS21, VPS4, VPS70, VPS8, VTI1, WAL1, WRS1, YHB4, YHM2, YMC2, YME1, YOX1, ZCF11, ZCF18, ZCF21, ZCF24

Microarray analysis - WT vs TF Deletion (indirect evidence; PMID 24466000). Strain SC5314. Condition: Cells were grown overnight in 10 ml YPD at 30 °C, then subcultured into 20 ml YPD at an initial OD₆₄₀ of 0.4 and incubated for 2 h at 30 °C with shaking at 150 rpm. Transcription factor gene deletion. Genes negatively regulated (342):
ACH1, ACS1, ADE13, ADE8, ADO1, AFG1, AGP2, ALS1, ALS2, ALS3, ARO10, ASH2, ASR2, ATO1, ATP19, ATP20, ATP5, ATP7, AVT1, BMT1, BMT3, BNR1, C1_00030C_A, C1_00270W_A, C1_00320W_A,
C1_00700W_A, C1_01470W_A, C1_01510W_A, C1_01680C_A, C1_02240W_A, C1_02410C_A, C1_02510W_A, C1_03280W_A, C1_04600C_A, C1_05210C_A, C1_05740C_A, C1_06660W_A, C1_08110W_A, C1_08920W_A, C1_09320C_A, C1_09750W_A, C1_10580C_A, C1_10730W_A, C1_11000C_A, C1_12000C_A, C1_12350W_A, C1_12470W_A, C1_13130C_A, C1_13190W_A, C1_13330C_A,
C1_14030W_A, C1_14080W_A, C2_00090W_A, C2_00110W_A, PRP18, C2_00410C_A, C2_00420W_A, RSC58, C2_00590W_A, C2_00940W_A, C2_02120W_A, C2_02360C_A, C2_02490C_A, C2_02960C_A, C2_03210W_A, C2_04080W_A, RIM111, TIF33, C2_05270W_A, C2_05300C_A, C2_05520W_A, C2_05640W_A, C2_06030W_A, YHC1, C2_06790W_A,
C2_06950C_A, C2_07190C_A, C2_07430C_A, C2_07550W_A, C2_07680W_A, C2_08540C_A, C2_08630C_A, C2_08660C_A, C2_08920W_A, C2_09290W_A, C2_09610W_A, C2_10470C_A, C2_10820C_A, C3_00170C_A, C3_00310C_A, C3_00360W_A, C3_00450C_A, C3_00590W_A, EIS1, C3_00890C_A, C3_01130C_A, C3_01260C_A, C3_01690W_A, C3_02210C_A, C3_02390W_A,
C3_02690C_A, C3_02710W_A, C3_02930W_A, C3_02980C_A, C3_04120C_A, C3_04730C_A, C3_05680W_A, C3_06110C_A, C3_06370C_A, C3_06410C_A, C3_07600W_A, C4_00880W_A, C4_01710C_A, C4_02160C_A, C4_02420C_A, C4_02960W_A, C4_03730C_A, C4_03780C_A, C4_04180C_A, C4_04240C_A, C4_04440W_A, C4_04800W_A, C4_04820C_A, C4_05310W_A, CCJ1,
C4_06660W_A, C5_00260W_A, C5_00760W_A, C5_00850C_A, C5_02010C_A, C5_02330W_A, C5_02740W_A, C5_02920W_A, C5_02980C_A, C5_03370C_A, C5_04320C_A, C5_04470C_A, C5_05040W_A, C5_05250C_A, C6_00770C_A, C6_02190C_A, C6_02330W_A, C6_02350C_A, C6_02430W_A, C6_02790C_A, C6_03420W_A, C6_03620C_A, C7_00160C_A, C7_00300W_A, C7_00850W_A,
C7_01280C_A, C7_01500W_A, C7_01510W_A, C7_01990C_A, C7_02370W_A, C7_02420C_A, LSM4, C7_02560W_A, DOA10, C7_03050W_A, C7_03230C_A, C7_03280C_A, C7_03480W_A, C7_03730C_A, C7_03970C_A, C7_04000W_A, C7_04090C_A, C7_04240C_A, CCC1, CCT3, CDL1, CDR11, CDS1, CHO2, CHS3,
CHS7, CIRT4B, CIT1, CKS1, COQ5, CR_00090C_A, CR_00570W_A, CR_00830W_A, CR_01320C_A, CR_01370C_A, CR_01380W_A, CR_01410C_A, CR_01490C_A, CR_01780W_A, CR_02420W_A, CR_03530W_A, CR_04140W_A, CR_04300W_A, CR_04750W_A, CR_05500C_A, CR_06510W_A, CR_06850C_A, CR_07160C_A, CR_08640C_A, CR_09440C_A,
CR_09490W_A, CSI2, CST20, CTA8, CTN1, CUP9, CYC3, DCK1, DFI1, DPP2, DUR4, ECE1, ECM21, ELF1, ELP3, EMP70, ENA21, FET31, FGR39, FGR41, FGR6-3, FLO8, FLU1, FRE7, FRP3,
GAL1, GAL10, GAL4, GAL7, GCD11, GCN20, GCV2, GLC7, GLX3, GPI7, HAC1, HAP2, HDA1, HGT10, HHO1, HMG1, HWP1, HWP2, IDH1, IDI1, IHD1, IML1, KIS2, KRE30, LCB2,
LEU5, LYP1, MAL31, MEU1, MIG1, MKC1, MNN10, MRPL10, MRPL8, MRS4, MSS4, MVB12, NDH51, NEP1, NIP7, NOC4, NOP6, NPT1, NRP1, NUO2, OP4, OPT6, OPY2, PAM18, PCD1,
PDR17, PES1, PEX22, PGA25, PGA26, PGA53, PGA6, POL93, POM152, PRP39, PRS1, PRT1, PSF2, PST1, PTP2, PUS7, PUT1, PUT2, RBR2, RBT1, RBT4, RCL1, RHB1, RMS1, RPF2,
RPL4B, RPO41, RTT101, SAP6, SDH2, SEF2, SEN1, SFI1, SHE3, SIW14, SKO1, SLY41, SMD3, SNG4, SOU1, SPC2, SPE3, SPT6, SSR1, SUR7, SVF1, TGL99, TIM17, TIM22, TOM40,
TPO4, TRM1, TRS20, TRS33, TUB2, TYE7, UAP1, UTP22, VMA8, WH11, WHI3, YCK2, YHM1, YTM1, ZCF27, ZSF1, C1_13530W_A
